S-phase kinase-associated protein 2 (SKP2, UniProt Q13309)

Organism: Homo sapiens

Function
Substrate recognition component of a SCF (SKP1-CUL1-F-box protein) E3 ubiquitin-protein ligase complex which mediates the ubiquitination and subsequent proteasomal degradation of target proteins involved in cell cycle progression, signal transduction and transcription. Specifically recognizes phosphorylated CDKN1B/p27kip and is involved in regulation of G1/S transition. Degradation of CDKN1B/p27kip also requires CKS1. Recognizes target proteins ORC1, CDT1, RBL2, KMT2A/MLL1, CDK9, RAG2, FOXO1, UBP43, and probably MYC, TOB1 and TAL1. Degradation of TAL1 also requires STUB1. Recognizes CDKN1A in association with CCNE1 or CCNE2 and CDK2. Promotes ubiquitination and destruction of CDH1 in a CK1-Dependent Manner, thereby regulating cell migration.

Regulation
Akt activates (+) S-phase kinase-associated protein 2
S-phase kinase-associated protein 2 inhibits (-) cyclin-dependent kinase inhibitor 1B